Mir132 (MGI:MGI:2676817)
Organism: Mus musculus
Type: Gene Ontology causal activity model

Annotated activities:
- Mir132 acts causally upstream of or within regulation of dendrite development [PMID 21059906]
- Mir132 acts causally upstream of or within ossification [PMID 25751060]
- Mir132 acts causally upstream of or within response to oxygen levels [PMID 18723672]
- Mir132 acts causally upstream of or within long-term synaptic potentiation [PMID 25858512]
- Mir132 acts causally upstream of or within regulation of neuron maturation [PMID 21059906]
Other statements:
- Mir132 (located in postsynaptic density) [PMID 22897173]